Pram1 (MGI:MGI:3576625)
GO-CAM causal activity model. Organism: Mus musculus.

Annotated activities:
- Pram1 acts causally upstream of or within regulation of neutrophil degranulation [mutant phenotype: PMID 15572693]
- Pram1 acts causally upstream of or within integrin-mediated signaling pathway [mutant phenotype: PMID 15572693]